# Laminin-332 complex variant B
Organism: Mus musculus
Complex Portal accession: CPX-3164
Also called: LM-5B; LM-3B32; Laminin-5B complex
Assembly: Heterotrimer.

Major component of basment membranes which binds to cells via a high affinity, cell-surface receptor. Role in the attachment, migration and organization of cells into tissues during embryonic development by interacting with other extracellular matrix components. Laminin-5 is thought to be involved in cell adhesion via integrin alpha-3/beta-1 in focal adhesion and integrin alpha-6/beta-4 in hemidesmosomes, signal transduction via tyrosine phosphorylation of pp125-FAK and p80, differentiation of keratinocytes.

Properties: Complex glycoprotein, consisting of three different polypeptide chains (alpha, beta, gamma), which are bound to each other by disulfide bonds into a cross-shaped molecule comprising one long and three short arms with globules at each end. Laminin-332 variant A (CPX-3012) only differs from this complex by the length of the alpha chain isoform.

Gene Ontology: regulation of embryonic development (GO:0045995); regulation of cell adhesion (GO:0030155); laminin-5 complex (GO:0005610); extracellular matrix structural constituent (GO:0005201); regulation of cell migration (GO:0030334)

Components:
Lamb3 (Laminin subunit beta-3, UniProt Q61087), 1 copy
Lamc2 (Laminin subunit gamma-2, UniProt Q61092), 1 copy
Lama3 (Laminin subunit alpha-3, UniProt Q61789-1), 1 copy

Evidence: biological system reconstruction evidence based on inference from background scientific knowledge used in manual assertion (ECO:0005547)
References: PMID 17453709